Edf1: innate immunity interactions
Curated in InnateDB. Organism: Mus musculus.

- Edf1 interacts with Cd79b (physical association; Cd79b dna). chromatin immunoprecipitation assay, pro-B cell, PMID 20543837
- Pax5 interacts with Edf1 (physical association; Pax5 dna). chromatin immunoprecipitation assay, pro-B cell, PMID 20543837